Complex: MEKK2-MEK5alpha complex
Organism: Mammalia
Source: CORUM 5.0

Subunits:
- MAP3K2
- Map2k5